Forkhead box protein O3 (FOXO3)-phosphate (Forkhead box protein O3, FOXO3, UniProt O43524)

Organism: Homo sapiens
Cofactors: Phosphate

Function:
Transcriptional activator which triggers apoptosis in the absence of survival factors, including neuronal cell death upon oxidative stress. Recognizes and binds to the DNA sequence 5'-[AG]TAAA[TC]A-3'. Participates in post-transcriptional regulation of MYC: following phosphorylation by MAPKAPK5, promotes induction of miR-34b and miR-34c expression, 2 post-transcriptional regulators of MYC that bind to the 3'UTR of MYC transcript and prevent its translation.

Reactions it takes part in:
AKT1_phosphate-phosphate complex + Forkhead box protein O3 (FOXO3) => [Forkhead box protein O3 (FOXO3)-phosphate:14-3-3 protein eta (YWHAH):Forkhead box protein O4 (FOXO4):Forkhead box protein O1]